Reaction: H(+) (MNXM1) + 3-aminoalanine (MNXM741395) + H2O (WATER) = pyruvate (MNXM23) + 2 NH4(+) (MNXM729302)
Mass and charge balanced.

The same reaction in each source database:
- BiGG: 2 Ammonium + Pyruvate = 2,3-diaminopropionate + H2O H2O
- KEGG: 2,3-Diaminopropanoate + H2O <=> Pyruvate + 2 Ammonia
- MetaCyc: 2,3-diaminopropanoate + H2O => 2 ammonium + pyruvate
- SABIO-RK: H2O + 2,3-Diaminopropanoate = Pyruvate + 2 NH3
- ModelSEED: H2O + H+ + 2,3-Diaminopropionate = 2 NH3 + Pyruvate
- ModelSEED: H2O + H+ + 23-Diaminopropanoate = 2 NH3 + Pyruvate
- ModelSEED: H2O + H+ + 23-Diaminopropanoate = Pyruvate + 2 NH4+
- VMH: Water + 2,3-diaminopropionate => 2 Ammonium + Pyruvate

Names: 2,3-diaminopropionate amonnia lyase; 2,3-diaminopropanoate ammonia-lyase (adding water; pyruvate-forming); 2,3-Diaminopropionate ammonia-lyase; 2,3-diaminopropanoate ammonia-lyase (adding water; R00195; pyruvate-forming); 2,3-diaminopropionate ammonia-lyase; 2,3-diaminopropanoate ammonia-lyase; 2,3-diaminopropanoate ammonia-lyase (adding H2O; 2,3-diaminopropanoate ammonia-lyase (adding water, pyruvate-forming); 4.3.1.15-RXN.c; alpha,beta-diaminopropionate ammonia-lyase; diaminopropionatase; diaminopropionate ammonia-lyase; DAPAL
EC numbers: 4.3.1.15 (diaminopropionate ammonia-lyase)
Source identifiers: BiGG DAPAL, KEGG R00195, MetaCyc 4.3.1.15-RXN, SABIO-RK 741, ModelSEED rxn00144, ModelSEED rxn18960, ModelSEED rxn30005, ModelSEED rxn42165, VMH 23DAPAL
MetaNetX MNXR153300
